HSPBP1: innate immunity interactions
Curated in InnateDB. Organism: Homo sapiens.

APP interacts with HSPBP1 (physical association). protein array, PMID 21832049
Complex of 3 interactors (physical association). affinity chromatography technology, PMID 21247889
HSPBP1 physically interacts with Pglyrp1 (physical interaction). affinity chromatography technology, PMID 21247889